Bezafibrate Action Pathway (New) (SMP0125291, PW126835)

Organism: Homo sapiens
Category: Metabolite Pathway / Drug Action

Description
Bezafibrate is a lipid-lowering fibrate used in the management of primary and secondary hyperlipidaemia, when there is a lack of clinical improvement following lifestyle modifications or correction of the underlying disorder. Bezafibrate acts in the nucleus where is activates the peroxisome proliferator-activated receptor alpha (PPARα). PPARα binds to the retinoic acid receptor alpha (RXRα). This PPARα-RXRα complex regulate gene transcription/translation of proteins and enzymes involved lipolysis, fatty acid transport and biosynthesis, vLDL and HDL synthesis. Fatty acid biosynthesis is decreased due to the decrease expression of the enzyme acetyl-coA carboxylase. This enzyme is involved in one of the first steps in fatty acid synthesis by converting acetyl-coA to malonyl coA. Fatty acid uptake from the plasma into the liver is increased. This is because there is an upregulation of the fatty acid transporter. This decreases the amount of circulating fatty acids. Fatty acid metabolism is also increased due to upregulation of acyl coA synthase, an enzyme involved in fatty acid oxidation. These 3 alterations ultimately decrease fatty acids in the body, making less fatty acids available for triglyceride synthesis. Bezafibrate also increases HDL synthesis by upregulating apolipoprotein A1 (APOA1) and apolipoproteins A2 (APOA2), which forms part of HDL. HDL is considered good cholesterol. VLDL and LDL are considered bad cholesterol. These levels are decreased due to downregulation of APOB which forms part of triglyceride-rich vLDL and LDL. Finally, triglyceride levels are decreased by 30%-60% via upregulation of lipoprotein lipase (LPL). LPL hydrolyses triglyceride, thus breaking it down. Other proteins that affect LPL are also altered. For instance, APOA5 activates LPL and it’s expression is increased with bezafibrate. APOC3 inhibits lipolysis by inhibiting LPL, therefore, bezafibrate decreases the expression of APOC3. Overall, bezafibrate lowers LDL-C, total-C, triglycerides, and Apo B, while increasing HDL-C.

Proteins
Retinoic acid receptor RXR-alpha (RXRA, P19793); Apolipoprotein A-V (APOA5, Q6Q788); Lipoprotein lipase (LPL, P06858); Peroxisome proliferator-activated receptor alpha (PPARA, Q07869); Acyl-coenzyme A synthetase ACSM2A, mitochondrial (ACSM2A, Q08AH3); Long-chain fatty acid transport protein 1 (SLC27A1, Q6PCB7); Acetyl-CoA carboxylase 1 (ACACA, Q13085); Apolipoprotein A-I (APOA1, P02647); Apolipoprotein B-100 (APOB, P04114); Transporter; Transport protein; Acetyl-CoA carboxylase

Genes in the diagram
APOC3, APOA2

Compounds and other labels in the diagram
Bezafibrate; Biotin; Coenzyme A; diacylglycerol; Fatty acid; Fatty Acids; Magnesium; Manganese; Triglyceride; Water

References
PMID 32644645, PMID 31613536, PMID 9808609, PMID 8725145, PMID 19263263, PMID 7684926, PMID 7981125, PMID 2159111, PMID 18619963, PMID 14702039, PMID 1310259, PMID 1330328